Fever
Organism: Homo sapiens
Source: DisGeNet, disease

Members (27):
ASPG, CCK, CRH, CSF3, CXCL8, FSHB, HMGB1, HTR1A, HTR2A, IFNA2, IFNG, IL1A, IL1B, IL1RN, IL2, IL6, MVK, NOS1, POMC, PRL, PTGES, PTGS2, SOD2, STAT3, TNF, TNFRSF1A, TPH2